nxt2 (ZFIN:ZDB-GENE-050521-1)
GO-CAM causal activity model. Organism: Danio rerio.

Annotated activities:
- nxt2 acts causally upstream of or within heart development [mutant phenotype: PMID 15790397]
- nxt2 acts causally upstream of or within mRNA transport [genetic interaction: PMID 25605961]